MNXR153375: Dimethylglycine dehydrogenase, mitochondrial

Reaction: FADH2 + formaldehyde + 2 H(+) + sarcosine = FAD + N,N-dimethylglycine + H2O
Mass and charge balanced.
Compounds:
- FADH2 (MNXM1105762; chebi:58307), C27H33N9O15P2, charge -2, SMILES CC1=CC2=C(C=C1C)N(C[C@H](O)[C@H](O)[C@H](O)COP(=O)([O-])OP(=O)([O-])OC[C@H]1O[C@@H](N3C=NC4=C3N=CN=C4N)[C@H](O)[C@@H]1O)C1=C(N2)C(=O)NC(=O)N1
- formaldehyde (MNXM1364673; chebi:16842), CH2O, charge 0, SMILES [H]C([H])=O
- H(+) (MNXM1; mnx:PROTON), H, charge 1, SMILES [H+]
- sarcosine (MNXM300; chebi:57433), C3H7NO2, charge 0, SMILES C[NH2+]CC(=O)[O-]
- FAD (MNXM1364149; chebi:57692), C27H33N9O15P2, charge 0, SMILES CC1=CC2=C(C=C1C)N(C[C@H](O)[C@H](O)[C@H](O)COP(=O)(O)OP(=O)(O)OC[C@H]1O[C@@H](N3C=NC4=C3N=CN=C4N)[C@H](O)[C@@H]1O)C1=NC(=O)NC(=O)C1=N2
- N,N-dimethylglycine (MNXM464; chebi:58251), C4H9NO2, charge 0, SMILES C[NH+](C)CC(=O)[O-]
- H2O (WATER; mnx:WATER), H2O, charge 0, SMILES [H]O[H]
EC numbers: 1.5.99.2 (Transferred entry: 1.5.8.4)

The same reaction in each source database:
- BiGG DMGDH: Flavin adenine dinucleotide reduced + Formaldehyde + Sarcosine C3H7NO2 = Flavin adenine dinucleotide oxidized + H2O H2O + N,N-Dimethylglycine
- BiGG DMGDHm (Dimethylglycine dehydrogenase, mitochondrial): Flavin adenine dinucleotide reduced + Formaldehyde + Sarcosine C3H7NO2 = Flavin adenine dinucleotide oxidized + H2O H2O + N,N-Dimethylglycine
- ModelSEED rxn12739 (dimethylglycine dehydrogenase; DMGDH): H2O + FAD + Dimethylglycine = Formaldehyde + Sarcosine + FADH2
- VMH DMGDHm: Water + Flavin adenine dinucleotide oxidized + N,N-dimethylglycine => Flavin adenine dinucleotide reduced + formaldehyde + Sarcosine
